Organism: Christiangramia forsetii (strain DSM 17595 / CGMCC 1.15422 / KT0803) (Gramella forsetii)

Sub-pathway: L-leucine from 3-methyl-2-oxobutanoate
Step 2 of 4: 3-isopropylmalate dehydratase small subunit, gene leuD (GFO_2097), UniProt A0M367, EC 4.2.1.33
  (2R,3S)-3-isopropylmalate = (2S)-2-isopropylmalate [RHEA:32287]
  Function: Catalyzes the isomerization between 2-isopropylmalate and 3-isopropylmalate, via the formation of 2-isopropylmaleate.
  Evidence for the pathway: by sequence model

Pathway: L-leucine biosynthesis (amino-acid biosynthesis) in Christiangramia forsetii (strain DSM 17595 / CGMCC 1.15422 / KT0803) (Gramella forsetii).
